Type: peptide

Targets:
KCa2.2 [KCNN2] (channel blocker, antagonist; pIC50 7.7; human; PMID 11527975)
KCa2.3 [KCNN3] (channel blocker, antagonist; pIC50 7.6; human; PMID 11527975)

Ligand: P05